apol1 (ZFIN:ZDB-GENE-030131-3217)
GO-CAM causal activity model. Organism: Danio rerio.

Annotated activities:
- apol1 acts causally upstream of or within podocyte development [mutant phenotype: PMID 26147622]
- apol1 acts causally upstream of or within glomerular filtration [mutant phenotype: PMID 26147622]
- apol1 acts causally upstream of or within pronephric glomerulus morphogenesis [mutant phenotype: PMID 27138898]
- apol1 acts causally upstream of or within glomerulus development [mutant phenotype: PMID 26147622]